IFN alpha signaling pathway(JAK1 TYK2 STAT1) ( IFN alpha signaling(JAK1 TYK2 STAT1 STAT2 STAT3) )

Organism: Homo sapiens
Source: INOH (Pathway Commons 12) P110

PMID: 15561601, 16681834

Steps in order:

1. Binding
Reaction: IFNalpha [extracellular] + IFNAR-1 [integral component of plasma membrane] + IFNAR-2 (IFNAR2) [integral component of plasma membrane] → IFNalpha:JAK1:IFNalphaR:TYK2 [plasma membrane]
Where:
  IFNalpha: any of IFNA5, IFNA21, IFNA7, IFNA10, IFNA2, IFNA1, IFNA16, IFNA4, IFNA6, IFNA17, IFNA14, IFNA8
  IFNAR-1: any of IFNAR1
  IFNalpha:JAK1:IFNalphaR:TYK2 = complex of JAK1:IFNalphaR:TYK2 {form 1}, IFNalpha
  JAK1:IFNalphaR:TYK2 {form 1} = complex of IFNalphaR {form 2}, JAK1, TYK2
  IFNalphaR {form 2} = complex of IFNAR-2 (IFNAR2), IFNAR-1
  JAK1: any of JAK1
  TYK2: any of TYK2
PMID: 12040185, 16681834
Next: step 2

2. Autophosphorylation
Reaction: TYK2 + JAK1 → JAK1_p {phosphorylated} + TYK2_p {phosphorylated}
Compartment: extrinsic component of cytoplasmic side of plasma membrane
Where:
  JAK1_p: any of JAK1
  TYK2_p: any of TYK2
PMID: 15561601, 12040185, 15541651, 9287210
Next: step 3

3. Phosphorylation
Reaction: IFNAR-2 (IFNAR2) + IFNAR-1 → IFNAR-1_p {phosphorylated at 466} + IFNAR-2_p (IFNAR2) {phosphorylated}
Compartment: integral component of plasma membrane
Enzyme or catalyst: JAK1_p {phosphorylated} [extrinsic component of cytoplasmic side of plasma membrane] | TYK2_p {phosphorylated} [extrinsic component of cytoplasmic side of plasma membrane]
Where:
  IFNAR-1_p: any of IFNAR1
PMID: 12040185, 9287210, 15561601
Next: step 4

4. Binding
Reaction: STAT1 [cytosol] + IFNalphaR {form 1} [integral component of plasma membrane] → JAK1:IFNalphaR:TYK2:STAT1 {form 2} [plasma membrane]
Where:
  STAT1: any of STAT1
  IFNalphaR {form 1} = complex of IFNAR-1_p {phosphorylated at 466}, IFNAR-2_p (IFNAR2) {phosphorylated}
  JAK1:IFNalphaR:TYK2:STAT1 {form 2} = complex of JAK1_p {phosphorylated}, TYK2_p {phosphorylated}, STAT1, IFNalphaR {form 1}
PMID: 14550502, 15561601
Next: step 5

5. Phosphorylation
Reaction: STAT1 → STAT1_p {phosphorylated at 701}
Compartment: extrinsic component of cytoplasmic side of plasma membrane
Enzyme or catalyst: TYK2_p {phosphorylated} | JAK1_p {phosphorylated}
Where:
  STAT1_p: any of STAT1
PMID: 15561601
Next: step 6

6. Dissociation
Reaction: JAK1:IFNalphaR:TYK2:STAT1 {form 1} [plasma membrane] → STAT1_p {phosphorylated at 701} [cytosol] + JAK1:IFNalphaR:TYK2 {form 2} [plasma membrane]
Where:
  JAK1:IFNalphaR:TYK2:STAT1 {form 1} = complex of STAT1_p {phosphorylated at 701}, IFNalphaR {form 1}, TYK2_p {phosphorylated}, JAK1_p {phosphorylated}
  JAK1:IFNalphaR:TYK2 {form 2} = complex of TYK2_p {phosphorylated}, JAK1_p {phosphorylated}, IFNalphaR {form 1}
PMID: 15561601
Next: step 7

7. Binding
Reaction: STAT1_p {phosphorylated at 701} + STAT1_p {phosphorylated at 701} → GAF
Compartment: cytosol
Where:
  GAF = complex of STAT1_p {phosphorylated at 701}, STAT1_p {phosphorylated at 701}
PMID: 12040185, 15561601
Next: step 8

8. Translocation
Reaction: GAF [cytosol] → GAF [nucleus]
PMID: 12040185
Next: step 9

9. Binding
Reaction: GAS (IGS_0000018) (DNA) [chromatin] + GAF [nucleus] → GAF:GAS [nucleus]
Where:
  GAF:GAS = complex of GAS (IGS_0000018) (DNA), GAF
PMID: 12040185

Participating genes (18): IFNA1, IFNA10, IFNA14, IFNA16, IFNA17, IFNA2, IFNA21, IFNA4, IFNA5, IFNA6, IFNA7, IFNA8, IFNAR1, IFNAR2, IGS_0000018, JAK1, STAT1, TYK2